A compound

Properties:
- Formula: C2H6O3S2
- Exact mass: 141.9758
- Mol weight: 142.20

Reactions:
- 5-Methyl-5,6,7,8-tetrahydromethanopterin + this compound + 2 Sodium cation(side 1) <=> 5,6,7,8-Tetrahydromethanopterin + 2-(Methylthio)ethanesulfonate + 2 Sodium cation(side 2) (R04347, EC 7.2.1.4)
- Coenzyme M 7-mercaptoheptanoylthreonine-phosphate heterodisulfide + Dihydromethanophenazine <=> Coenzyme B + this compound + Methanophenazine (R04540, EC 1.8.98.1)
- this compound + Acetoacetate + NADP+ <=> 2-Oxopropyl-CoM + CO2 + NADPH + H+ (R05713, EC 1.8.1.5)
- (R)-2-Hydroxypropyl-CoM <=> (2R)-1,2-Epoxypropane + this compound (R05761, EC 4.4.1.23)
- (S)-2-Hydroxypropyl-CoM <=> (S)-1,2-Epoxypropane + this compound (R05762, EC 4.4.1.23)
- Methanol + this compound <=> 2-(Methylthio)ethanesulfonate + H2O (R09098, EC 2.1.1.246, 2.1.1.90)
- Trimethylamine + this compound <=> 2-(Methylthio)ethanesulfonate + Dimethylamine (R09124, EC 2.1.1.247, 2.1.1.250)
- [Protein]-S-sulfanyl-L-cysteine + Sulfoacetaldehyde + 4 Reduced ferredoxin + 4 H+ <=> [Protein]-L-cysteine + this compound + 4 Oxidized ferredoxin (R09153, EC 2.8.1.17)
- Methanethiol + this compound <=> 2-(Methylthio)ethanesulfonate + Hydrogen sulfide (R09997, EC 2.1.1.251)
- Methylamine + this compound <=> Ammonia + 2-(Methylthio)ethanesulfonate (R09998, EC 2.1.1.247, 2.1.1.248)
- Dimethylamine + this compound <=> 2-(Methylthio)ethanesulfonate + Methylamine (R09999, EC 2.1.1.247, 2.1.1.249)
- this compound + Methyl-Co(III) corrinoid protein <=> 2-(Methylthio)ethanesulfonate + Co(I) corrinoid protein (R10000, EC 2.1.1.246, 2.1.1.247)
- Fumarate + this compound + Coenzyme B <=> Succinate + Coenzyme M 7-mercaptoheptanoylthreonine-phosphate heterodisulfide (R10660, EC 1.3.4.1)
- Ethylene oxide + this compound <=> 2-Hydroxyethyl-CoM (R11897, EC 4.4.1.23)
- Chloroethylene oxide + this compound <=> 2-Chloro-2-hydroxyethyl-CoM (R11899, EC 4.4.1.23)
- Coenzyme B + this compound + 2 Coenzyme F420 + 2 Reduced ferredoxin + 2 H+ <=> Coenzyme M 7-mercaptoheptanoylthreonine-phosphate heterodisulfide + 2 Reduced coenzyme F420 + 2 Oxidized ferredoxin (R11928, EC 1.8.98.4)
- Coenzyme B + this compound + 2 Oxidized ferredoxin <=> Coenzyme M 7-mercaptoheptanoylthreonine-phosphate heterodisulfide + 2 Reduced ferredoxin + 2 H+ (R11931, EC 1.8.7.3)
- Coenzyme B + this compound + 2 Reduced ferredoxin + 2 H+ <=> Coenzyme M 7-mercaptoheptanoylthreonine-phosphate heterodisulfide + 2 Oxidized ferredoxin + 2 Hydrogen (R11943, EC 1.8.98.5)
- Coenzyme B + this compound + 2 Reduced ferredoxin + 2 CO2 + 2 H+ <=> Coenzyme M 7-mercaptoheptanoylthreonine-phosphate heterodisulfide + 2 Oxidized ferredoxin + 2 Formate (R11944, EC 1.8.98.6)
- 5-Methyl-H4SPT + this compound + 2 Sodium cation(side 1) <=> Tetrahydrosarcinapterin + 2-(Methylthio)ethanesulfonate + 2 Sodium cation(side 2) (R12291, EC 7.2.1.4)

Pathways:
- Methane metabolism (map00680)
- Metabolic pathways (map01100)
- Microbial metabolism in diverse environments (map01120)
- Carbon metabolism (map01200)
- Biosynthesis of cofactors (map01240)

Modules:
- Methanogenesis, acetate => methane (M00357)
- Coenzyme M biosynthesis (M00358)
- Methanogenesis, CO2 => methane (M00567)

Classification:
- Compounds with biological roles > Vitamins and cofactors > Cofactors > Coenzymes

The compound described above: Coenzyme M
KEGG compound C03576
Also called: 2-Mercaptoethanesulfonate; Reduced coenzyme M; HS-CoM; CoM

Cross-references:
- CAS: 3375-50-6
- PubChem: 6368
- KNApSAcK: C00000761
- PDB-CCD: COM[PDBj]
- NIKKAJI: J135.783B
